Organism: Thermoanaerobacterium thermosaccharolyticum (strain ATCC 7956 / DSM 571 / NCIMB 9385 / NCA 3814 / NCTC 13789 / WDCM 00135 / 2032) (Clostridium thermosaccharolyticum)

Member: Phosphate acyltransferase, gene plsX (Tthe_1497), UniProt O65984, EC 2.3.1.274
  a fatty acyl-[ACP] + phosphate = an acyl phosphate + holo-[ACP] [RHEA:42292]
  Location: Cytoplasm
  Function: Catalyzes the reversible formation of acyl-phosphate (acyl-PO(4)) from acyl-[acyl-carrier-protein] (acyl-ACP). This enzyme utilizes acyl-ACP as fatty acyl donor, but not acyl-CoA.
  Evidence for the pathway: by sequence model

Pathway: phospholipid metabolism (lipid metabolism) in Thermoanaerobacterium thermosaccharolyticum (strain ATCC 7956 / DSM 571 / NCIMB 9385 / NCA 3814 / NCTC 13789 / WDCM 00135 / 2032) (Clostridium thermosaccharolyticum).
